MNXR166074: quinine 3-monooxygenase

Reaction: reduced [NADPH--hemoprotein reductase] (MNXM1090405) + quinine (MNXM2862) + O2 (MNXM735438) = oxidized [NADPH--hemoprotein reductase] (MNXM1090406) + 3-hydroxyquinine (MNXM735184) + H2O (WATER)
Not balanced or not checked.
EC numbers: 1.14.14.55 (quinine 3-monooxygenase)

The same reaction in each source database:
- Rhea 20149: quinine + reduced [NADPH--hemoprotein reductase] + O2 = 3-hydroxyquinine + oxidized [NADPH--hemoprotein reductase] + H2O + H(+)
